A lipid-related gene of Arabidopsis thaliana (LIPID MAPS Proteome Database).

GO function: isomerase activity (IEA)
GO process: lipid transport (IEA)
Domains: ERG2/sigma1 receptor-like; Sigma non-opioid intracellular receptor 1

Together, these records describe AT1G05440, C-8 sterol isomerase (Arabidopsis thaliana).